glycosylphosphatidylinositol diacylglycerol-lyase
EC 4.6.1.14
Class: Lyases > Phosphorus-oxygen lyases > Phosphorus-oxygen lyases (only sub-subclass identified to date)
Systematic name: 6-(alpha-D-glucosaminyl)-1-phosphatidyl-1D-myo-inositol 1,2-diacyl-sn-glycerol-lyase [6-(alpha-D-glucosaminyl)-1D-myo-inositol 1,2-cyclic phosphate-forming]
Also called: (glycosyl)phosphatidylinositol-specific phospholipase C; GPI-PLC; GPI-specific phospholipase C; VSG-lipase; glycosyl inositol phospholipid anchor-hydrolyzing enzyme; glycosylphosphatidylinositol-phospholipase C; glycosylphosphatidylinositol-specific phospholipase C; variant-surface-glycoprotein phospholipase C; 6-(alpha-D-glucosaminyl)-1-phosphatidyl-1D-myo-inositol diacylglycerol-lyase (1,2-cyclic-phosphate-forming)

[Reaction]
  6-(alpha-D-glucosaminyl)-1-phosphatidyl-1D-myo-inositol = 6-(alpha-D-glucosaminyl)-1D-myo-inositol 1,2-cyclic phosphate + 1,2-diacyl-sn-glycerol

[Reactions in KEGG]
  Variant-surface-glycoprotein 1,2-dimyristyl-sn-phosphatidylinositol <=> Soluble variant-surface-glycoprotein + 1,2-Dimyristyl-sn-glycerol (R04459)
  6-(alpha-D-Glucosaminyl)-1-phosphatidyl-1D-myo-inositol <=> 6-(alpha-D-Glucosaminyl)-1D-myo-inositol 1,2-cyclic phosphate + 1,2-Diacyl-sn-glycerol (R07635)

[Substrates]
  6-(alpha-D-glucosaminyl)-1-phosphatidyl-1D-myo-inositol

[Products]
  6-(alpha-D-glucosaminyl)-1D-myo-inositol 1,2-cyclic phosphate; 1,2-diacyl-sn-glycerol

[Comment]
  This enzyme is also active when O-4 of the glucosamine is substituted by carrying the oligosaccharide that can link a protein to the structure. It therefore cleaves proteins from the lipid part of the glycosylphostphatidylinositol (GPI) anchors. In some cases, the long-chain acyl group at the sn-1 position of glycerol is replaced by an alkyl or alk-1-enyl group. In other cases, the diacylglycerol is replaced by ceramide (see Lip-1.4 and Lip-1.5 for definition). The only characterized enzyme with this specificity is from Trypanosoma brucei, where the acyl groups are myristoyl, but the function of the trypanosome enzyme is unknown. Substitution on O-2 of the inositol blocks action of this enzyme. It is not identical with EC 3.1.4.50, glycosylphosphatidylinositol phospholipase D.

[Orthologs]
  glycosylphosphatidylinositol diacylglycerol-lyase (K06038)

[History]
  EC 4.6.1.14 created 1989 as EC 3.1.4.47, transferred 2002 to EC 4.6.1.14

[References]
  Hereld D et al. A phospholipase C from Trypanosoma brucei which selectively cleaves the glycolipid on the variant surface glycoprotein. J Biol Chem 261:13813-9 (1986) PMID:3759991
  Carnall N et al. Mutagenesis study of the glycosylphosphatidylinositol phospholipase C of Trypanosoma brucei. Mol Biochem Parasitol 90:423-32 (1997) PMID:9476790
  Armah DA and Mensa-Wilmot K. Tetramerization of glycosylphosphatidylinositol-specific phospholipase C from Trypanosoma brucei. J Biol Chem 275:19334-42 (2000) PMID:10764777
